RHEA:16697: quinaldate 4-oxidoreductase

Enzyme classification: EC 1.3.99.18, quinaldate 4-oxidoreductase
Equation: quinaldate + A + H2O = kynurenate + AH2
Left side:
- quinaldate: CHEBI:19775; formula C10H6NO2, charge -1; SMILES O=C([O-])c1ccc2ccccc2n1
- A [hydrogen acceptor]: CHEBI:13193; formula R, charge 0; SMILES *
- H2O [water]: CHEBI:15377; formula H2O, charge 0; SMILES O
Right side:
- kynurenate: CHEBI:58454; formula C10H6NO3, charge -1; SMILES O=C([O-])c1cc(O)c2ccccc2n1
- AH2 [hydrogen donor]: CHEBI:17499; formula H2R, charge 0; SMILES [H]*[H]
Reaction SMILES (left to right): O=C([O-])C1=CC=C2C=CC=CC2=N1.*.[H]O[H]>>O=C([O-])C1=NC2=C(C=CC=C2)C(O)=C1.[H]*[H]
Status: approved, chemically balanced.
Gene Ontology function: GO:0047122 quinaldate 4-oxidoreductase activity
Cross-references: MetaCyc 1.3.99.18-RXN; KEGG R03687

Literature: PMID:8292263, PMID:8357532
